7-cyano-7-deazaguanine biosynthesis in Neisseria meningitidis serogroup C (strain 053442)

Class: Purine metabolism

Member: 7-cyano-7-deazaguanine synthase, gene queC (NMCC_0462), UniProt A9M1Y9, EC 6.3.4.20
  7-carboxy-7-carbaguanine + NH4(+) + 2 ATP => 7-cyano-7-carbaguanine + 2 AMP + 2 diphosphate + 2 H(+) [RHEA:27982]
  7-carboxy-7-carbaguanine + ATP + H(+) => 7-carboxyadenylyl-7-carbaguanine + diphosphate [RHEA:85175]
  7-carboxyadenylyl-7-carbaguanine + NH4(+) => 7-amido-7-carbaguanine + AMP + 2 H(+) [RHEA:85179]
  7-amido-7-carbaguanine + ATP => 7-iminomethyladenylyl-7-carbaguanine + diphosphate [RHEA:85183]
  7-iminomethyladenylyl-7-carbaguanine => 7-cyano-7-carbaguanine + AMP + H(+) [RHEA:85187]
  Cofactors: Zn(2+)
  Function: Catalyzes the ATP-dependent conversion of 7-carboxy-7-deazaguanine (CDG) to 7-cyano-7-deazaguanine (preQ(0)).
  Evidence for the pathway: by sequence model
